Regulator: NR2C2 (nuclear receptor subfamily 2 group C member 2)
Species: Homo sapiens
Database: CollecTRI2
Regulator class: DNA-binding transcription factor
Content: signed links from curated resources and from text mining of abstracts (ExTRI2); counts in brackets are statements of an increase or a decrease

Activated targets (47):
- NOS1 (nitric oxide synthase 1): ExTRI2; PMID 21995792
- OXT (oxytocin/neurophysin I prepropeptide): ExTRI2, TRRUST, TFactS, GEREDB (3 up, 0 down); PMID 17054912
- SHH (sonic hedgehog signaling molecule): ExTRI2; PMID 15767677
- EZH2 (enhancer of zeste 2 polycomb repressive complex 2 subunit): ExTRI2; PMID 25833838, 26074876
- HSPA1B (heat shock protein family A (Hsp70) member 1B): ExTRI2 (2 up, 0 down); PMID 8270440
- PTH1R (parathyroid hormone 1 receptor): ExTRI2; PMID 22676849
- IL6 (interleukin 6): ExTRI2 (2 up, 0 down); PMID 37427695
- SNAI2 (snail family transcriptional repressor 2): ExTRI2; PMID 25833838
- PTH (parathyroid hormone): ExTRI2; PMID 22676849
- SLC27A1 (solute carrier family 27 member 1): ExTRI2 (4 up, 0 down); PMID 21843524
- APOE (apolipoprotein E): ExTRI2, GEREDB, NTNU Curated (11 up, 0 down); PMID 12954636, 15670754, 19800043, 16887930
- ALAD (aminolevulinate dehydratase): ExTRI2; PMID 29018082
- BGLAP (bone gamma-carboxyglutamate protein): ExTRI2 (2 up, 0 down); PMID 22676849
- RB1CC1 (RB1 inducible coiled-coil 1): ExTRI2 (2 up, 0 down); PMID 17227886
- IL1RN (interleukin 1 receptor antagonist): ExTRI2; PMID 23609451
- ALAS2 (5'-aminolevulinate synthase 2): ExTRI2; PMID 29018082
- THRSP (thyroid hormone responsive): ExTRI2; PMID 9115296
- TGFBR1 (transforming growth factor beta receptor 1): ExTRI2 (2 up, 0 down); PMID 36280014
- PCK2 (phosphoenolpyruvate carboxykinase 2, mitochondrial): ExTRI2 (3 up, 0 down); PMID 17827404
- GADD45A (growth arrest and DNA damage inducible alpha): ExTRI2 (4 up, 0 down); PMID 22396141
- ERCC6 (ERCC excision repair 6, chromatin remodeling factor): ExTRI2; PMID 21918225
- VIM (vimentin): ExTRI2; PMID 29973687
- POU5F1 (POU class 5 homeobox 1): ExTRI2, NTNU Curated (5 up, 0 down); PMID 19131575, 26074876, 33650661, 23609451
- LHCGR (luteinizing hormone/choriogonadotropin receptor): ExTRI2, TRRUST, GOA, SIGNOR (7 up, 0 down); PMID 11682620, 10644740, 18174360
- QKI (QKI, KH domain containing RNA binding): ExTRI2; PMID 32768524
- RELN (reelin): ExTRI2; PMID 15767677
- AXL (AXL receptor tyrosine kinase): ExTRI2; PMID 31501521
- HRAS (HRas proto-oncogene, GTPase): ExTRI2; PMID 25925376
- TGFB1 (transforming growth factor beta 1): ExTRI2; PMID 25833838
- PAX6 (paired box 6): ExTRI2; PMID 15767677
- RPE65 (retinoid isomerohydrolase RPE65): ExTRI2 (2 up, 0 down); PMID 10896939, 16714237
- HSPA8 (heat shock protein family A (Hsp70) member 8): ExTRI2; PMID 8270440
- PC (pyruvate carboxylase): ExTRI2 (4 up, 0 down); PMID 25240193
- CDKN1A (cyclin dependent kinase inhibitor 1A): ExTRI2, NTNU Curated; PMID 19859911
- POMC (proopiomelanocortin): ExTRI2 (7 up, 1 down); PMID 10554377, 23653479, 27253665, 33491272, 27708250, 28210900, 9625701
- CCND1 (cyclin D1): NTNU Curated; PMID 10048449
- CNTFR (ciliary neurotrophic factor receptor): ExTRI2 (2 up, 0 down); PMID 9006963
- ASTN1 (astrotactin 1): ExTRI2; PMID 15767677
- PCK1 (phosphoenolpyruvate carboxykinase 1): ExTRI2, NTNU Curated; PMID 17827404
- MMP9 (matrix metallopeptidase 9): ExTRI2; PMID 25833838
- IL1B (interleukin 1 beta): ExTRI2 (2 up, 0 down); PMID 37427695
- NANOG (Nanog homeobox): ExTRI2, NTNU Curated (2 up, 0 down); PMID 19131575
- ZEB1 (zinc finger E-box binding homeobox 1): ExTRI2; PMID 32768524
- MMP2 (matrix metallopeptidase 2): ExTRI2; PMID 25623427
- NOTCH1 (notch receptor 1): ExTRI2; PMID 25833838
- MEF2C (myocyte enhancer factor 2C): ExTRI2; PMID 32318089
- CDK5 (cyclin dependent kinase 5): ExTRI2; PMID 15767677

Repressed targets (19):
- ACP5 (acid phosphatase 5, tartrate resistant): NTNU Curated; PMID 20214879
- AMPD1 (adenosine monophosphate deaminase 1): ExTRI2; PMID 26101156
- BCL2 (BCL2 apoptosis regulator): ExTRI2, GEREDB, NTNU Curated (2 up, 2 down); PMID 17655826, 34616769
- CCNA1 (cyclin A1): ExTRI2, GEREDB (1 up, 1 down); PMID 15199144, 30755103
- CDKN1C (cyclin dependent kinase inhibitor 1C): ExTRI2; PMID 29018082
- CYP21A2 (cytochrome P450 family 21 subfamily A member 2): ExTRI2, HTRI, GEREDB (0 up, 4 down); PMID 11478808
- CYP24A1 (cytochrome P450 family 24 subfamily A member 1): GEREDB; PMID 10347174
- EPHA2 (EPH receptor A2): ExTRI2; PMID 29449527
- GATA1 (GATA binding protein 1): ExTRI2, NTNU Curated (1 up, 5 down); PMID 17974920, 24811540
- HBB (hemoglobin subunit beta): ExTRI2; PMID 17431400
- HBE1 (hemoglobin subunit epsilon 1): ExTRI2 (0 up, 4 down); PMID 22042865, 17431400, 30463901
- HBG1 (hemoglobin subunit gamma 1): ExTRI2 (1 up, 4 down); PMID 22042865, 28971909, 30463901, 17431400, 25561507
- JAG1 (jagged canonical Notch ligand 1): ExTRI2; PMID 17227886
- MIR145 (microRNA 145): ExTRI2 (0 up, 2 down); PMID 33650661
- NR2E3 (nuclear receptor subfamily 2 group E member 3): ExTRI2; PMID 37664670
- PPARA (peroxisome proliferator activated receptor alpha): ExTRI2, GEREDB (0 up, 2 down); PMID 12615366
- RXRA (retinoid X receptor alpha): ExTRI2 (0 up, 2 down); PMID 36280014
- TERT (telomerase reverse transcriptase): NTNU Curated (0 up, 3 down); PMID 17325661
- TIMP1 (TIMP metallopeptidase inhibitor 1): ExTRI2; PMID 25623427

Targets with no sign in the literature, given a positive sign by the database's default rules (20):
- ZMIZ1 (zinc finger MIZ-type containing 1): ExTRI2; PMID 34084162
- CCL2 (C-C motif chemokine ligand 2): ExTRI2; PMID 26074876, 24975468
- CIDEA (cell death inducing DFFA like effector a): ExTRI2; PMID 28623141
- JAZF1 (JAZF zinc finger 1): ExTRI2; PMID 30755103
- CYP3A4 (cytochrome P450 family 3 subfamily A member 4): ExTRI2; PMID 21757465
- FLNA (filamin A): ExTRI2; PMID 33996257
- CDK2 (cyclin dependent kinase 2): ExTRI2; PMID 19859911
- ATM (ATM serine/threonine kinase): ExTRI2; PMID 24583925, 26074876
- CD36 (CD36 molecule (CD36 blood group)): GEREDB, NTNU Curated; PMID 19666541
- NDUFAF1 (NADH:ubiquinone oxidoreductase complex assembly factor 1): ExTRI2; PMID 21622535
- FURIN (furin, paired basic amino acid cleaving enzyme): ExTRI2; PMID 19859911
- CIDEC (cell death inducing DFFA like effector c): ExTRI2; PMID 28623141
- APOC1 (apolipoprotein C1): ExTRI2; PMID 12954636
- ATF3 (activating transcription factor 3): ExTRI2; PMID 27050071
- PTEN (phosphatase and tensin homolog): ExTRI2; PMID 32707933
- HGF (hepatocyte growth factor): ExTRI2; PMID 29396852
- RUNX3 (RUNX family transcription factor 3): ExTRI2; PMID 34084162
- FGB (fibrinogen beta chain): ExTRI2; PMID 19859911
- AKT3 (AKT serine/threonine kinase 3): ExTRI2; PMID 29197138
- ELF4 (E74 like ETS transcription factor 4): ExTRI2; PMID 34084162
